Reaction: 3-methylbutanoate + CO2 + Phenylacetyl-7-aminodeacetoxy cephalosporanic acid + H2O = penicillin G + 4-methyl-2-oxopentanoate + O2
Not balanced or not checked.
Compounds:
- 3-methylbutanoate (MNXM1137662; chebi:48942), C5H9O2, charge -1, SMILES CC(C)CC(=O)[O-]
- CO2 (MNXM13; chebi:16526), CO2, charge 0, SMILES O=C=O
- Phenylacetyl-7-aminodeacetoxy cephalosporanic acid (MNXM163553; sabiorkM:20979)
- H2O (WATER; mnx:WATER), H2O, charge 0, SMILES [H]O[H]
- penicillin G (MNXM1812; chebi:51354), C16H17N2O4S, charge -1, SMILES CC1(C)S[C@@H]2[C@H](NC(=O)CC3=CC=CC=C3)C(=O)N2[C@H]1C(=O)[O-]
- 4-methyl-2-oxopentanoate (MNXM404; chebi:17865), C6H9O3, charge -1, SMILES CC(C)CC(=O)C(=O)[O-]
- O2 (MNXM735438; chebi:15379), O2, charge 0, SMILES O=O

The same reaction in each source database:
- SABIO-RK: O2 + 4-Methyl-2-oxopentanoate + Penicillin G = H2O + CO2 + Isovaleric acid + Phenylacetyl-7-aminodeacetoxy cephalosporanic acid

Names: deacetoxycephalosporin-C synthase
EC numbers: 1.14.20.1 (deacetoxycephalosporin-C synthase)
Source identifiers: SABIO-RK 7154
MetaNetX MNXR133231
